Candidate Homo sapiens genes, from OCR of the figure and alias matching: PER2, CRY1, TH, MAOA

Caption: The left part of the model shows the transcriptional regulation of tyrosine hydroxylase gene (Th), encoding the rate-limiting enzyme of dopamine synthesis. Th is regulated by the nuclear receptors ROR, REV-ERB, and NURR1 via the regulatory promoter elements RRE and NR. The right part of the model depicts the regulation of the monoamine oxidase A gene (MaoA), encoding the rate-limiting enzyme of dopamine degradation. MaoA is regulated by BMAL1 (B), CLOCK (C)/NPAS2 (N) via an E-box element present in the MaoA promoter. PER2 can influence both arms of dopamine regulatory genes via interaction with REV-ERB/NURR1 and interference with BMAL1/NPAS2. The hatched lines illustrate a regulatory pathway for REV-ERB present in the liver, involving heat-shock protein 90 (HSP90) and glucocorticoid receptor (GR). This pathway may potentially also be present in the brain
Paper: Beyond vision: effects of light on the circadian clock and mood-related behaviours. Dean Stewart, et al. NPJ Biol Timing Sleep. 2025 Mar 13;2(1). PMC11906358, F5
Pathway figure: Balancing dopamine levels by clock components
